Fatty acid (Iso-C16:1) (cpd15599) in ModelSEED biochemistry

formula C16H29O2, charge -1, mass 253.0

BiGG fa5

Formed in:
- 11 NADPH + 16 H+ + 6 Malonyl-CoA + Isobutyryl-CoA <=> 5 H2O + 11 NADP + 7 CoA + 6 CO2 + Fatty acid (Iso-C16:1) (rxn10034)
Consumed in:
- ATP + CoA + Fatty acid (Iso-C16:1) <=> PPi + AMP + Iso-C16:1 CoA (rxn10019, EC 6.2.1.3)